HECW2 (Homo sapiens): relations recorded in Comparative Toxicogenomics Database
Pathway Commons computed the links between genes from records about chemicals. Many just mean that two genes share a chemical or a treatment in the cited papers.

HECW2 has its expression controlled by NOG [PMID 27188386]; TGFB1 [PMID 30165855].
HECW2 is affected by 17beta-estradiol [PMID 25210133, 30165855, 31614463]; 2,2',5,5'-tetrachlorobiphenyl [PMID 36804509]; 2,3,7,8-tetrachlorodibenzodioxine [PMID 29704546, 30096437]; Aflatoxin B2 alpha [PMID 30157460]; BKM120 [PMID 36139627]; CGP 52608 [PMID 28238834]; CH-223191 [PMID 29704546]; N(alpha)-methyl-L-tryptophan [PMID 31054353]; S-(1,2-dichlorovinyl)-L-cysteine [PMID 35811015]; aflatoxin B1 [PMID 30157460]; aristolochic acid A [PMID 33212167]; benzo[a]pyrene [PMID 27901495, 30157460]; bisphenol A [PMID 31601247]; butanal [PMID 26079696]; cadmium atom [PMID 35301059]; calcitriol [PMID 21592394]; cisplatin [PMID 27392435]; clothianidin [PMID 31626844]; cyclosporin A [PMID 27989131]; dorsomorphin [PMID 27188386]; doxorubicin [PMID 29803840]; ethyl methanesulfonate [PMID 23649840]; fulvestrant [PMID 31601247]; melphalan [PMID 22363485]; methyl methanesulfonate [PMID 23649840].
HECW2 is affected by methylmercury chloride [PMID 28001369]; phenylmercury acetate [PMID 26272509, 27188386]; sodium arsenite [PMID 22714537, 34032870]; sotorasib [PMID 36139627]; sunitinib [PMID 31533062]; temozolomide [PMID 31758290]; testosterone [PMID 21592394]; trametinib [PMID 36139627]; valproic acid [PMID 23179753, 25979313, 28001369, 29154799]; vorinostat [PMID 27188386].
HECW2 is in a complex with RORA.